Curated chemical-gene interactions, Comparative Toxicogenomics Database
Organism: Macaca mulatta

The compound results in decreased activity of protein:
- CSK (PMID 9707505)

Interactions in context:
- the compound inhibits the reaction [AHR protein promotes the reaction [Tetrachlorodibenzodioxin results in increased activity of CSK protein]] (PMID 9707505)

Compound: geldanamycin (MeSH C001277)
